A compound

[Properties]
* Formula: C79H129N3O22P2
* Exact mass: 1533.8543
* Mol weight: 1534.824

[Reactions]
* N-Acetyl-beta-D-mannosaminuronosyl-(1->4)-N-acetyl-alpha-D-glucosaminyl-diphospho-ditrans,octacis-undecaprenol + dTDP-4-acetamido-4,6-dideoxy-alpha-D-galactose <=> this compound + dTDP (R10303, EC 2.4.1.325)

[Classification]
* Lipids > PR  Prenol lipids > PR03 Polyprenols > PR0303 Bactoprenol diphosphates

The compound described above: 4-Acetamido-4,6-dideoxy-alpha-D-galactosyl-(1->4)-N-acetyl-beta-D-mannosaminuronosyl-(1->4)-N-acetyl-alpha-D-glucosaminyl-diphospho-ditrans,octacis-undecaprenol
KEGG compound C20498
Also called: Und-PP-GlcNAc-ManNAcA-Fuc4NAc; Lipid III

[Cross-references]
* PubChem: 172232247
